EC 2.8.3.10: citrate CoA-transferase

Reaction catalysed:
- citrate + acetyl-CoA = (3S)-citryl-CoA + acetate
Comments:
- Component of EC 4.1.3.6.
- Also catalyzes the transfer of thioacyl carrier protein from its acetyl thioester to citrate.
Class: Transferases (EC 2.-.-.-) > Transferring sulfur-containing groups (EC 2.8.-.-) > CoA-transferases (EC 2.8.3.-)
Rhea reactions: citrate + acetyl-CoA = (3S)-citryl-CoA + acetate (RHEA:19405)

Swiss-Prot proteins (4 in 4 organisms):
- Escherichia coli (strain K12): citF (P75726)
- Haemophilus influenzae (strain ATCC 51907 / DSM 11121 / KW20 / Rd): citF (P44459)
- Klebsiella pneumoniae: citF (P45413)
- Leuconostoc mesenteroides subsp. cremoris: citF (O53079)
